Left side:
- prunetin [prunetin-5-olate]: CHEBI:147403; formula C16H11O5, charge -1; SMILES COc1cc([O-])c2c(=O)c(-c3ccc(O)cc3)coc2c1
- UDP-alpha-D-glucuronate [UDP-α-D-glucuronate(3−)]: CHEBI:58052; formula C15H19N2O18P2, charge -3; SMILES O=C([O-])[C@H]1O[C@H](OP(=O)([O-])OP(=O)([O-])OC[C@H]2O[C@@H](n3ccc(=O)[nH]c3=O)[C@H](O)[C@@H]2O)[C@H](O)[C@@H](O)[C@@H]1O
Right side:
- prunetin-5-O-beta-D-glucuronide [prunetin-5-O-β-D-glucuronide(1−)]: CHEBI:147405; formula C22H19O11, charge -1; SMILES COc1cc(O[C@@H]2O[C@H](C(=O)[O-])[C@@H](O)[C@H](O)[C@H]2O)c2c(=O)c(-c3ccc(O)cc3)coc2c1
- UDP [UDP(3−)]: CHEBI:58223; formula C9H11N2O12P2, charge -3; SMILES O=c1ccn([C@@H]2O[C@H](COP(=O)([O-])OP(=O)([O-])[O-])[C@@H](O)[C@H]2O)c(=O)[nH]1
Reaction SMILES (left to right): COC1=CC2=C(C(=O)C(C3=CC=C(O)C=C3)=CO2)C([O-])=C1.O=C1C=CN([C@@H]2O[C@H](COP(=O)([O-])OP(=O)([O-])O[C@H]3O[C@H](C(=O)[O-])[C@@H](O)[C@H](O)[C@H]3O)[C@@H](O)[C@H]2O)C(=O)N1>>COC1=CC2=C(C(=O)C(C3=CC=C(O)C=C3)=CO2)C(O[C@@H]2O[C@H](C(=O)[O-])[C@@H](O)[C@H](O)[C@H]2O)=C1.O=C1C=CN([C@@H]2O[C@H](COP(=O)([O-])OP(=O)([O-])[O-])[C@@H](O)[C@H]2O)C(=O)N1
Status: approved, chemically balanced.

Enzymes curated in Swiss-Prot (7 proteins, 3 organisms):
- Homo sapiens (Human): UGT1A9, UDP-glucuronosyltransferase 1A9 (O60656; physiological direction left-to-right; experimental; PMID:18052087); UGT1A7, UDP-glucuronosyltransferase 1A7 (Q9HAW7; physiological direction left-to-right; experimental; PMID:18052087); UGT1A8, UDP-glucuronosyltransferase 1A8 (Q9HAW9; physiological direction left-to-right; experimental; PMID:18052087)
- Mus musculus (Mouse): Ugt1a9, UDP-glucuronosyltransferase 1A9 (Q62452; physiological direction left-to-right; by similarity); Ugt1a7, UDP-glucuronosyltransferase 1A7 (Q6ZQM8; physiological direction left-to-right; by similarity)
- Rattus norvegicus (Rat): Ugt1a7, UDP-glucuronosyltransferase 1A7 (Q64633; physiological direction left-to-right; by similarity); Ugt1a8, UDP-glucuronosyltransferase 1A8 (Q64634; physiological direction left-to-right; by similarity)

Literature: PMID:18052087, PMID:19545173

These participants make up RHEA:63612: prunetin + UDP-alpha-D-glucuronate = prunetin-5-O-beta-D-glucuronide + UDP
Gene Ontology function: GO:0015020 glucuronosyltransferase activity
Specific form of: alcohol glucuronate acceptor + UDP-alpha-D-glucuronate = a beta-D-glucuronoside + UDP + H(+) (RHEA:63692)
